DNAJC18: innate immunity interactions
Curated in InnateDB. Organism: Homo sapiens.

- DNAJC18 interacts with CEBPD (physical association; DNAJC18 dna). chromatin immunoprecipitation array, keratinocyte, breast, PMID 21072181